PKN3 (protein kinase N3)
Signalling relations curated in SPIKE. Organism: Homo sapiens.

Interacts with: PLD1 [PMID 11259428]